PSG1: innate immunity interactions
Curated in InnateDB. Organism: Homo sapiens.

- EGR1 interacts with PSG1 (physical association; PSG1 dna). chromatin immunoprecipitation assay, prostate cancer cell line, PMID 19032775